Possible Homo sapiens genes, matched automatically to the figure's text: CDC42, MICAL2, CDH1, CTNNB1

Caption: Schematic model for how MICAL2 regulates E-cadherin degradation and β-catenin-mediated cell migration. In brief, MICAL2 was identified as a novel key molecule implicated in gastric cancer cell migration. MICAL2 increased E-cadherin ubiquitination and degradation in a Cdc42-dependent manner, thereby leading to enhanced β-catenin signaling via the disruption of the E-cadherin/β-catenin complex and, consequently, the promotion of gastric cell migration
Paper: MICAL2 contributes to gastric cancer cell migration via Cdc42-dependent activation of E-cadherin/β-catenin signaling pathway. Qianwen Wang, et al. Cell Commun Signal. 2022;20:136. PMC9442994, F9
Pathway figure: MICAL2 contributes to gastric cancer cell migration via Cdc42-dependent activation of E-cadherin/Beta-catenin signaling pathway
